MNXR102149: 3-oxoacid CoA-transferase (Succinyl-CoA: 3-methylbutanoate)

Reaction: succinyl-CoA + 3-Methylbutanoic acid = 3-methylbutanoyl-CoA + succinate
Not balanced or not checked.

The same reaction in each source database:
- BiGG OCOAT2r (3-oxoacid CoA-transferase (Succinyl-CoA: 3-methylbutanoate)): Succinate + Isovaleryl-CoA = Succinyl-CoA + 3-Methylbutanoic acid
